Ortholog: DDB1- and CUL4-associated factor 17
KEGG ortholog K23331
Symbol: DCAF17

[Diseases]
- Woodhouse-Sakati syndrome (H00682)

[Functional classification]
- KEGG Orthology (KO) > Brite Hierarchies > Protein families: genetic information processing > Ubiquitin system
- Ubiquitin system > Ubiquitin ligases (E3) > Multi subunit Ring-finger type E3 > Cul4 complex > Target recognizing subunit (DCAF)

[Genes in model organisms]
- Homo sapiens (human): DCAF17
- Mus musculus (house mouse): Dcaf17
- Rattus norvegicus (rat): Dcaf17
- Danio rerio (zebrafish): dcaf17

[References]
- Alazami AM et al. Mutations in C2orf37, encoding a nucleolar protein, cause hypogonadism, alopecia, diabetes mellitus, mental retardation, and extrapyramidal syndrome. Am J Hum Genet 83:684-91 (2008) doi:10.1016/j.ajhg.2008.10.018
